Organism: Salmonella choleraesuis (strain SC-B67)

Sub-pathway: D-xylulose 5-phosphate from L-ascorbate
Step 1 of 4: Probable L-ascorbate-6-phosphate lactonase UlaG, gene ulaG (SCH_4256), UniProt Q57GK0, EC 3.1.1.-
  L-ascorbate 6-phosphate + H2O = 3-dehydro-L-gulonate 6-phosphate [RHEA:28803]
  Cofactors: a divalent metal cation
  Location: Cytoplasm
  Evidence for the pathway: by sequence model
Step 2 of 4: 3-keto-L-gulonate-6-phosphate decarboxylase UlaD, gene ulaD (SCH_4260), UniProt Q57GJ6, EC 4.1.1.85
  3-dehydro-L-gulonate 6-phosphate + H(+) = L-xylulose 5-phosphate + CO2 [RHEA:14353]
  Cofactors: Mg(2+)
  Evidence for the pathway: by sequence model
Step 3 of 4: L-ribulose-5-phosphate 3-epimerase UlaE, gene ulaE (SCH_4261), UniProt Q57GJ5, EC 5.1.3.22
  L-ribulose 5-phosphate = L-xylulose 5-phosphate [RHEA:18497]
  Function: Catalyzes the isomerization of L-xylulose-5-phosphate to L-ribulose-5-phosphate. Is involved in the anaerobic L-ascorbate utilization.
  Evidence for the pathway: by sequence model
Step 4 of 4: L-ribulose-5-phosphate 4-epimerase UlaF, gene ulaF (SCH_4262), UniProt Q57GJ4, EC 5.1.3.4
  L-ribulose 5-phosphate = D-xylulose 5-phosphate [RHEA:22368]
  Cofactors: Zn(2+)
  Function: Catalyzes the isomerization of L-ribulose 5-phosphate to D-xylulose 5-phosphate. Is involved in the anaerobic L-ascorbate utilization.
  Evidence for the pathway: by sequence model

Pathway: L-ascorbate degradation (cofactor degradation) in Salmonella choleraesuis (strain SC-B67).
